Status of different compartments in hepatocellular carcinoma
Sphingolipid Metabolic Pathway: An Overview of Major Roles Played in Human Diseases. Raghavendra Pralhada Rao, et al. J Lipids. 2013;2013:178910. PMC3747619, Figure 6

Status of different compartments in hepatocellular carcinoma. Hepatocellular carcinoma is a case of proliferative scenario mediated through downregulation of ceramide production (in compartment C-3(x)) and upregulation (⚫) of complex sphingolipid biosynthesis in order to quench the proapoptotic ceramide.
